calpain-12
KEGG ortholog K04740
Symbol: CAPN12
EC: 3.4.22.-

Functional classification
  KEGG Orthology (KO) > Brite Hierarchies > Protein families: metabolism > Peptidases and inhibitors
  Enzymes > 3. Hydrolases > 3.4  Acting on peptide bonds (peptidases) > 3.4.22  Cysteine endopeptidases > 3.4.22.-
  Peptidases and inhibitors > Cysteine peptidases > Family C2: calpain family

Genes in model organisms
  Homo sapiens (human): CAPN12
  Mus musculus (house mouse): Capn12
  Rattus norvegicus (rat): Capn12

Cross-references
  GO: 0004198

References
  Dear TN et al. Gene structure, chromosomal localization, and expression pattern of Capn12, a new member of the calpain large subunit gene family. Genomics 68:152-60 (2000) doi:10.1006/geno.2000.6289
